MNXR156294: Efflux of 1,4-Dihydroxy-midazolam into hepatic vein

Reaction: 1',4-dihydroxymidazolam (MNXM747905) [side 1] = 1',4-dihydroxymidazolam (MNXM747905) [side 2]
Mass and charge balanced. Transport between compartments.
Compounds:
- 1',4-dihydroxymidazolam (MNXM747905; chebi:145332), C18H13ClFN3O2, charge 0, SMILES OCC1=NC=C2C(O)N=C(C3=CC=CC=C3F)C3=C(C=CC(Cl)=C3)N21

The same reaction in each source database:
- BiGG 14HMDZitr: 1,4-Dihydroxy-midazolam [cytosol] = 1,4-Dihydroxy-midazolam [endoplasmic reticulum]
- BiGG 14MDZtev (Efflux of 1,4-Dihydroxy-midazolam into hepatic vein): 1,4-Dihydroxy-midazolam [extracellular] = 1,4-Dihydroxy-midazolam [cytosol]
- BiGG EX_14hmdz_e (Exchange reaction for 1,4-Dihydroxy-midazolam in hepatic vein): 1,4-Dihydroxy-midazolam [model boundary] = 1,4-Dihydroxy-midazolam [extracellular]
- VMH 14HMDZitr: 1,4-Dihydroxy-midazolam [endoplasmic reticulum] => 1,4-Dihydroxy-midazolam [cytosol]
- VMH 14MDZtev: 1,4-Dihydroxy-midazolam [cytosol] => 1,4-Dihydroxy-midazolam [extracellular]
